One subsystem of Salb-GEM, a genome-scale metabolic model of Streptomyces albus J1074: 3 reactions and 8 genes.
The model file names no subsystems; reactions are grouped by the subsystem or pathway that their identifiers have in BiGG, VMH, KEGG or MetaCyc, so a group may be only a fragment of its pathway.

reaction | equation | compartment | EC | gene rule | PMID
3-oxoadipyl-CoA thiolase | CoA + 3-Oxoadipyl-CoA <-> Acetyl-CoA + Succinyl-CoA | cytoplasm | 2.3.1.16 | XNR_0217 or XNR_0301 or XNR_0766 or XNR_1438 or XNR_1987 or XNR_2158 | -
acetaldehyde:NAD+ oxidoreductase (CoA-acetylating) | Acetaldehyde + CoA + NAD+ <-> Acetyl-CoA + H+ + NADH | cytoplasm | 1.2.1.10 | XNR_3458 | -
3-hydroxypimeloyl-CoA:NAD+ oxidoreductase | NAD+ + 3-Hydroxypimeloyl-CoA <-> H+ + NADH + 3-Oxopimeloyl-CoA | cytoplasm | 1.1.1.259, 1.1.1.35 | XNR_0767 | -

Subsystem: Benzoate degradation